Hif1a (MGI:MGI:106918)
Organism: Mus musculus
Type: Gene Ontology causal activity model

Annotated activities:
- Hif1a has DNA binding [direct assay: PMID 15456877]
- Hif1a has DNA-binding transcription activator activity, RNA polymerase II-specific [direct assay: PMID 21856340]
- Hif1a has DNA-binding transcription factor activity [sequence orthology: PMID 11782478]
- Hif1a has DNA-binding transcription factor activity, RNA polymerase II-specific; occurs in podocyte [direct assay: PMID 24030251]
- Hif1a has RNA polymerase II cis-regulatory region sequence-specific DNA binding; input Epo [genetic interaction: PMID 9113979]
- Hif1a acts causally upstream of or within positive regulation of transcription by RNA polymerase II (input Vegfa) [genetic interaction: PMID 9113979]
- Hif1a acts causally upstream of or within cellular response to hypoxia [genetic interaction: PMID 24011070]
- Hif1a acts causally upstream of or within dopaminergic neuron differentiation (results in acquisition of features of dopaminergic neuron) [genetic interaction: PMID 17215402]
- Hif1a acts causally upstream of or within cardiac ventricle morphogenesis [mutant phenotype: PMID 9436976]
- Hif1a acts causally upstream of or within neural crest cell migration (occurs in outflow tract) [mutant phenotype: PMID 14659802]
- Hif1a acts causally upstream of or within positive regulation of neuroblast proliferation [genetic interaction: PMID 17215402]
- Hif1a acts causally upstream of or within digestive tract morphogenesis [mutant phenotype: PMID 20808783]
- Hif1a acts causally upstream of or within positive regulation of transcription by RNA polymerase II [sequence orthology: GO_REF:0000008]
- Hif1a acts causally upstream of or within response to hypoxia [mutant phenotype: PMID 9606183]
- Hif1a acts causally upstream of or within positive regulation of transcription by RNA polymerase II (occurs in podocyte) [direct assay: PMID 24030251]
- Hif1a acts causally upstream of or within neural crest cell migration (occurs in 3rd branchial arch) [mutant phenotype: PMID 14659802]
- Hif1a acts causally upstream of or within positive regulation of insulin secretion involved in cellular response to glucose stimulus [mutant phenotype: PMID 20440072]
- Hif1a acts causally upstream of or within cartilage development [mutant phenotype: PMID 11691837]
- Hif1a acts causally upstream of or within muscle cell cellular homeostasis (occurs in gastrocnemius muscle) [mutant phenotype: PMID 15328538]
- Hif1a acts causally upstream of or within retina vasculature development in camera-type eye (results in development of retina blood vessel) [mutant phenotype: PMID 21212189]
- Hif1a acts causally upstream of or within blood vessel morphogenesis [mutant phenotype: PMID 9606183]
- Hif1a acts causally upstream of or within glucose homeostasis [mutant phenotype: PMID 17437992]
- Hif1a acts causally upstream of or within visual learning [mutant phenotype: PMID 12972594]
- Hif1a acts causally upstream of or within negative regulation of thymocyte apoptotic process [mutant phenotype: PMID 15456877]
- Hif1a acts causally upstream of or within cell differentiation [genetic interaction: PMID 16287860]
- Hif1a acts causally upstream of or within outflow tract morphogenesis [mutant phenotype: PMID 9436976]
- Hif1a acts causally upstream of or within angiogenesis [mutant phenotype: PMID 14659802]
- Hif1a acts causally upstream of or within intestinal epithelial cell maturation (occurs in duodenum; results in maturation of enterocyte) [mutant phenotype: PMID 20808783]
- Hif1a acts causally upstream of or within response to hypoxia (occurs in carotid body) [mutant phenotype: PMID 11792862]
- Hif1a acts causally upstream of or within neural crest cell migration (occurs in 2nd branchial arch) [mutant phenotype: PMID 14659802]
- Hif1a acts causally upstream of or within dopaminergic neuron differentiation (occurs in midbrain; results in acquisition of features of dopaminergic neuron) [mutant phenotype: PMID 17215402]
- Hif1a acts causally upstream of or within hemoglobin biosynthetic process [mutant phenotype: PMID 16787915]
- Hif1a acts causally upstream of or within positive regulation of erythrocyte differentiation [mutant phenotype: PMID 16787915]
- Hif1a acts causally upstream of or within regulation of transcription by RNA polymerase II (part of response to oxidative stress) [genetic interaction: PMID 12832481]
- Hif1a acts causally upstream of or within intestinal epithelial cell maturation (occurs in duodenum; results in maturation of enteroendocrine cell) [mutant phenotype: PMID 20808783]
- Hif1a acts causally upstream of or within regulation of catalytic activity [mutant phenotype: PMID 15328538]
- Hif1a acts causally upstream of or within regulation of glycolytic process [genetic interaction: PMID 17437992]
- Hif1a acts causally upstream of or within muscle cell cellular homeostasis (occurs in skeletal musculature) [mutant phenotype: PMID 15328538]
- Hif1a acts causally upstream of or within embryonic placenta development (results in development of extraembryonic component) [mutant phenotype: PMID 16287860]
- Hif1a acts causally upstream of or within response to muscle activity [mutant phenotype: PMID 15328538]
- Hif1a acts causally upstream of or within vasculature development (results in development of eye) [genetic interaction: PMID 18653562]
- Hif1a acts causally upstream of or within neural fold elevation formation (results in formation of anatomical entity neural ectoderm) [mutant phenotype: PMID 10328919]
- Hif1a acts causally upstream of or within heart looping [mutant phenotype: PMID 14659802]
- Hif1a acts causally upstream of or within regulation of cell population proliferation [mutant phenotype: PMID 17437992]
- Hif1a acts causally upstream of or within cell differentiation (results in acquisition of features of chondrocyte) [mutant phenotype: PMID 15073147]
- Hif1a acts causally upstream of or within positive regulation of vascular endothelial growth factor receptor signaling pathway [mutant phenotype: PMID 11691837]
- Hif1a acts causally upstream of or within positive regulation of macroautophagy [mutant phenotype: PMID 19273585]
- Hif1a acts causally upstream of or within negative regulation of mesenchymal cell apoptotic process [mutant phenotype: PMID 10328919]
- Hif1a acts causally upstream of or within negative regulation of apoptotic process [mutant phenotype: PMID 17181398]
- Hif1a acts causally upstream of or within iris morphogenesis [genetic interaction: PMID 22627278]
- Hif1a acts causally upstream of or within positive regulation of transcription by RNA polymerase II (input Epo) [genetic interaction, mutant phenotype: PMID 17284606, PMID 9113979]
- Hif1a acts causally upstream of or within regulation of thymocyte apoptotic process [genetic interaction: PMID 15456877]
- Hif1a acts causally upstream of or within intracellular oxygen homeostasis [mutant phenotype: PMID 9436976]
- Hif1a acts causally upstream of or within hypoxia-inducible factor-1alpha signaling pathway [direct assay: PMID 8470821]
- Hif1a acts causally upstream of or within B-1 B cell homeostasis [mutant phenotype: PMID 11854513]
- Hif1a acts causally upstream of or within negative regulation of neuron apoptotic process (occurs in diencephalon) [mutant phenotype: PMID 12972594]
- Hif1a acts causally upstream of or within epithelial cell differentiation involved in mammary gland alveolus development (occurs in mammary gland alveolus; results in acquisition of features of lactocyte) [mutant phenotype: PMID 12620994]
- Hif1a acts causally upstream of or within intracellular iron ion homeostasis [mutant phenotype: PMID 16787915]
- Hif1a acts causally upstream of or within negative regulation of growth [mutant phenotype: PMID 11691837]
- Hif1a acts causally upstream of or within embryonic hemopoiesis [mutant phenotype: PMID 16787915]
- Hif1a acts causally upstream of or within intestinal epithelial cell maturation (occurs in duodenum; results in maturation of paneth cell) [mutant phenotype: PMID 20808783]
- Hif1a acts causally upstream of or within negative regulation of bone mineralization [mutant phenotype: PMID 17181398]
- Hif1a acts causally upstream of or within negative regulation of TOR signaling [mutant phenotype: PMID 20808783]
- Hif1a acts causally upstream of or within lactation [mutant phenotype: PMID 12620994]
- Hif1a acts causally upstream of or within regulation of transcription by RNA polymerase II (part of response to oxidative stress; occurs in fibroblast; input Vegfa) [mutant phenotype: PMID 12832481]
- Hif1a acts causally upstream of or within lactate metabolic process (occurs in serum) [mutant phenotype: PMID 15328538]
- Hif1a acts causally upstream of or within cerebral cortex development (results in development of cerebral cortex) [mutant phenotype: PMID 12972594]
- Hif1a acts causally upstream of or within blood vessel development (occurs in cardiovascular system) [mutant phenotype: PMID 9436976]
- Hif1a acts causally upstream of or within camera-type eye morphogenesis [genetic interaction: PMID 22627278]
- Hif1a acts causally upstream of or within regulation of DNA-templated transcription [sequence orthology: PMID 11782478]
- Hif1a has protein binding; input Commd1 [physical interaction: PMID 17371845]
- Hif1a has protein binding; input Arnt [physical interaction: PMID 26245371]
- Hif1a has protein binding; input Arnt; occurs in islets of Langerhans [physical interaction: PMID 20440072]
- Hif1a has sequence-specific DNA binding; occurs in podocyte [direct assay: PMID 24030251]
- Hif1a has sequence-specific DNA binding [direct assay: PMID 9368100]
Other statements:
- Hif1a (located in motile cilium) [direct assay: PMID 11818497]
- Hif1a (located in nucleus (part of chondrocyte; part of tibia)) [direct assay: PMID 11691837]
- Hif1a (located in nucleus (part of podocyte)) [direct assay: PMID 24030251]
- Hif1a (located in nucleus) [direct assay: PMID 22009797]
- Hif1a (part of transcription regulator complex) [sequence orthology: GO_REF:0000008]